Heme O biosynthesis in Methylorubrum extorquens (strain CM4 / NCIMB 13688) (Methylobacterium extorquens)

Class: Porphyrin-containing compound metabolism

Sub-pathway: heme O from protoheme
Step 1 of 1: Protoheme IX farnesyltransferase, gene ctaB (Mchl_3585), UniProt B7KVJ7, EC 2.5.1.141
  heme b + (2E,6E)-farnesyl diphosphate + H2O = Fe(II)-heme o + diphosphate [RHEA:28070]
  Location: Cell inner membrane; Multi-pass membrane protein
  Function: Converts heme B (protoheme IX) to heme O by substitution of the vinyl group on carbon 2 of heme B porphyrin ring with a hydroxyethyl farnesyl side group.
  Evidence for the pathway: by sequence model
